MNXR102124: O antigen polymerase 2 periplasm

Reaction: Undecaprenyl-diphosphate-galactose-rhamnose-mannose-abequose + Undecaprenyl-diphosphate-O-antigene-2x = undecaprenyl diphosphate + Undecaprenyl-diphosphate-O-antigene-3x
Not balanced or not checked.
Compounds:
- Undecaprenyl-diphosphate-galactose-rhamnose-mannose-abequose (MNXM1094367; biggM:udcdpgalrmnmanabe)
- Undecaprenyl-diphosphate-O-antigene-2x (MNXM148548; biggM:udcdp2Oag)
- undecaprenyl diphosphate (MNXM1364680; chebi:53042), C55H92O7P2, charge 0, SMILES CC(C)=CCCC(C)=CCCC(C)=CCCC(C)=CCCC(C)=CCCC(C)=CCCC(C)=CCCC(C)=CCCC(C)=CCCC(C)=CCCC(C)=CCOP(=O)(O)OP(=O)(O)O
- Undecaprenyl-diphosphate-O-antigene-3x (MNXM148549; biggM:udcdp3Oag)

The same reaction in each source database:
- BiGG OAP2pp (O antigen polymerase 2 periplasm): H+ + Undecaprenyl diphosphate + Undecaprenyl-diphosphate-O-antigene-3x = Undecaprenyl-diphosphate-galactose-rhamnose-mannose-abequose + Undecaprenyl-diphosphate-O-antigene-2x
